Curated chemical-gene interactions, Comparative Toxicogenomics Database
Organism: Rattus norvegicus

The compound results in increased expression of mRNA:
- Gclc (PMID 1351382)
- Hes5 (PMID 21908764)

The compound results in decreased expression of mRNA:
- Atoh1 (PMID 21908764)

The compound results in decreased activity of protein:
- Maob (PMID 16904659)

The compound results in decreased expression of protein:
- Notch1 (PMID 21908764)

Interactions in context:
- [the compound co-treated with 2,4,5,2',4',5'-hexachlorobiphenyl] results in decreased activity of MAOB protein (PMID 16904659)

Effects on cell and tissue processes:
- the compound affects glutathione metabolic process, in Kidney (PMID 1351382, 8917676)
- the compound affects response to oxidative stress, in Kidney Cortex (PMID 7503776)
- the compound affects response to oxidative stress, in Kidney (PMID 1351382)

Compound: methylmercury hydroxide (MeSH C020771)
